Protein: NOXO1 (NADPH oxidase organizer 1)
Organism: Homo sapiens
Source: PhosphoSitePlus regulatory sites
Protein type: Adaptor/scaffold
UniProt: Q8NFA2-3

Modified sites with a known effect (2):
- S154 phosphorylation: SRAAGRLsIHSLEAQ | function: molecular association, regulation; intracellular localization; protein conformation; enzymatic activity, induced | protein binding: GRB2 (induced); CYBA (induced); NOXA1 (induced) | note: EGF-dependent membrane translocation of NoxO1; required for optimal ROS production by NOX1 | PMID 23322165; 26781991
- T341 phosphorylation: AIQSRCCtVTRRALE | function: molecular association, regulation | protein binding: NOXA1 (induced) | PMID 23957209
